superpathway of L-tryptophan biosynthesis

Organisms with evidence: Escherichia coli str. K-12 substr. MG1655, Bacillus subtilis, Saccharomyces cerevisiae, Gluconobacter oxydans, Methanococcus maripaludis, Acinetobacter baylyi ADP1, Arabidopsis thaliana, Amycolatopsis methanolica, Corynebacterium glutamicum R, Methanocaldococcus jannaschii, Ruta graveolens, Pseudomonas aeruginosa PAO1, Saccharolobus solfataricus, Thermotoga maritima, Chlamydia trachomatis, Thermococcus kodakarensis, Zea mays
Source: MetaCyc
The source copy stores no step order; order and directions below are inferred from shared metabolites.

Steps:
1. phosphoenolpyruvate + D-erythrose 4-phosphate + H2O <=> 3-deoxy-D-arabino-heptulosonate 7-phosphate + phosphate (EC 2.5.1.54; DAHPSYN-RXN)
   enzyme: 3-deoxy-7-phosphoheptulonate synthase [Escherichia coli], encoded by aroG (b0754); cofactors: Fe2+; inhibited by 2-phospho-D-glycerate (competitive), L-alanine, 3-methylphosphoenolpyruvate (competitive), L-dihydrophenylalanine, L-phenylalanine (allosteric), 2,3-diphospho-D-glycerate (competitive), β-2-thienyl-D,L-Alanine, 3-propylphosphoenolpyruvate (competitive); located in cytosol
   enzyme: 3-deoxy-7-phosphoheptulonate synthase [Escherichia coli], encoded by aroH (b1704); activated by Fe2+; inhibited by L-tryptophan; located in cytosol
   enzyme: DAHP synthase, gene not recorded (protein AroA); activated by Co2+, Cd2+; inhibited by prephenate (allosteric), 3-bromopyruvate, Cu2+, p-hydroxymercuribenzoate, chorismate (allosteric)
   enzyme: 3-deoxy-7-phosphoheptulonate synthase [Escherichia coli], encoded by aroF (b2601); inhibited by phosphate (noncompetitive), L-tyrosine (competitive), 3-deoxy-D-arabino-heptulosonate 7-phosphate; located in cytosol
   enzyme: 3-deoxy-7-phosphoheptulonate synthase [Bacillus subtilis], encoded by aroA
2. 3-deoxy-D-arabino-heptulosonate 7-phosphate => 3-dehydroquinate + phosphate (EC 4.2.3.4; 3-DEHYDROQUINATE-SYNTHASE-RXN)
   enzyme: 3-dehydroquinate synthase [Escherichia coli], encoded by aroB (b3389); cofactors: Zn2+, NAD+, Co2+; inhibited by α-(2,6-anhydro-3-deoxy-D-arabino-heptulopyranosid)onate 7-phosphonate (competitive), 2-O-methyl cyclic 3-deoxy-D-arabino-heptulosonate 7-phosphate, β-(2,6-anhydro-3-deoxy-D-arabino-heptulopyranosid)onate 7-phosphate (competitive), a oxygen substituted quinate, 3-deoxy-D-arabino-heptulosonate 7-phosphate (competitive), α-(2,6-anhydro-3-deoxy-D-arabino-heptulopyranosid)onate 7-phosphate (competitive), NAD+; located in cytosol
   enzyme: 3-dehydroquinate synthase [Saccharomyces cerevisiae], encoded by ARO1 (YDR127W); located in cytosol
   enzyme: 3-dehydroquinate synthase, gene not recorded; cofactors: Mn2+, NAD+; inhibited by NADH, Cd2+, Cu2+
   enzyme: 3-dehydroquinate synthase [Bacillus subtilis], encoded by aroB; located in cytosol
3. 3-dehydroquinate <=> H2O + 3-dehydroshikimate (EC 4.2.1.10; 3-DEHYDROQUINATE-DEHYDRATASE-RXN)
   enzyme: dehydroquinate dehydratase [Gluconobacter oxydans], encoded by GOX0437 (Q5FTS6)
   enzyme: 3-dehydroquinate dehydratase [Methanococcus maripaludis], encoded by aroD (MMP1394)
   enzyme: 3-dehydroquinate dehydratase [Saccharomyces cerevisiae], encoded by ARO1 (YDR127W); located in cytosol
   enzyme: dehydroquinate dehydratase [Acinetobacter sp. ADP1], encoded by quiB (ACIAD1713)
   enzyme: dehydroquinate dehydratase [Arabidopsis thaliana], encoded by AT3G06350 (At3g06350); located in chloroplast, chloroplast stroma
   enzyme: 3-dehydroquinate dehydratase [Amycolatopsis methanolica], encoded by aroQ (P46380)
   enzyme: 3-dehydroquinate dehydratase, gene not recorded (protein AroC)
   enzyme: 3-dehydroquinate dehydratase [Corynebacterium glutamicum], encoded by qsuC (cgR_0494)
   enzyme: 3-dehydroquinate dehydratase [Escherichia coli], encoded by aroD (b1693); inhibited by succinate (competitive), diethylpyrocarbonate, acetate (competitive), sodium tetrahydridoborate, chloride (competitive), 3-dehydroquinate; located in cytosol
   enzyme: 3-dehydroquinate dehydratase [Bacillus subtilis], encoded by aroC
4. H+ + 3-dehydroshikimate + NADPH => shikimate + NADP+ (EC 1.1.1.25; SHIKIMATE-5-DEHYDROGENASE-RXN)
   enzyme: shikimate dehydrogenase [Escherichia coli], encoded by aroE (b3281); inhibited by shikimate (mixed); located in cytosol
   enzyme: shikimate dehydrogenase [Arabidopsis thaliana], encoded by AT3G06350 (At3g06350); located in chloroplast, chloroplast stroma
   enzyme: shikimate dehydrogenase [Methanocaldococcus jannaschii], encoded by aroE (MJ1084); cofactors: Zn2+
   enzyme: shikimate dehydrogenase [Saccharomyces cerevisiae], encoded by ARO1 (YDR127W); located in cytosol
   enzyme: shikimate dehydrogenase [Bacillus subtilis], encoded by aroD
5. shikimate + ATP => H+ + shikimate 3-phosphate + ADP (EC 2.7.1.71; SHIKIMATE-KINASE-RXN)
   enzyme: shikimate kinase, gene not recorded; cofactors: Mg2+; inhibited by shikimate 3-phosphate, ADP, prephenate (allosteric), chorismate (allosteric), EDTA, p-hydroxymercuribenzoate
   enzyme: shikimate kinase [Arabidopsis thaliana], encoded by SK2 (At4g39540), SK1 (At2g21940); cofactors: Mg2+
   enzyme: shikimate kinase [Methanocaldococcus jannaschii], encoded by aroK (MJ1440)
   enzyme: shikimate kinase [Escherichia coli], encoded by aroL (b0388); cofactors: Mg2+; located in cytosol
   enzyme: shikimate kinase [Escherichia coli], encoded by aroK (b3390); located in cytosol
   enzyme: shikimate kinase [Saccharomyces cerevisiae], encoded by ARO1 (YDR127W); located in cytosol
   enzyme: shikimate kinase [Bacillus subtilis], encoded by aroI
6. shikimate 3-phosphate + phosphoenolpyruvate <=> 5-enolpyruvoyl-shikimate 3-phosphate + phosphate (EC 2.5.1.19; 2.5.1.19-RXN)
   enzyme: 5-enolpyruvoylshikimate-3-phosphate synthase, gene not recorded; activated by Na+, K+, Rb+, ammonium, Li+, Cs+; inhibited by glyphosate (competitive)
   enzyme: 3-phosphoshikimate 1-carboxyvinyltransferase [Saccharomyces cerevisiae], encoded by ARO1 (YDR127W); located in cytosol
   enzyme: 3-phosphoshikimate 1-carboxyvinyltransferase [Escherichia coli], encoded by aroA (b0908); activated by phosphoenolpyruvate; inhibited by pyridoxal 5'-phosphate, pyruvate, glyphosate (competitive), 5-enolpyruvoyl-shikimate 3-phosphate, 3-bromopyruvate; located in cytosol
   enzyme: 3-phosphoshikimate 1-carboxyvinyltransferase [Bacillus subtilis], encoded by aroE
7. 5-enolpyruvoyl-shikimate 3-phosphate => phosphate + chorismate (EC 4.2.3.5; CHORISMATE-SYNTHASE-RXN)
   enzyme: chorismate synthase, gene not recorded; cofactors: a reduced flavin
   enzyme: chorismate synthase [Escherichia coli], encoded by aroC (b2329); cofactors: FMNH2; inhibited by (6S)-6-fluoro-5-enolpyruvoylshikimate 3-phosphate (competitive), (6R)-6-fluoro-5-enolpyruvoylshikimate 3-phosphate (competitive); located in cytosol
   enzyme: chorismate synthase [Bacillus subtilis], encoded by aroF
8. chorismate + L-glutamine => H+ + anthranilate + L-glutamate + pyruvate (EC 4.1.3.27; ANTHRANSYN-RXN)
   enzyme: anthranilate synthase [Escherichia coli], encoded by trpE (b1264) + trpD (b1263); cofactors: Mg2+; inhibited by L-tryptophan (noncompetitive), L-tryptophan (competitive), 7-methyl-L-tryptophan (competitive); located in cytosol
   enzyme: anthranilate synthase [Ruta graveolens], encoded by AANTSYNB (Q41156)
   enzyme: anthranilate synthase [Pseudomonas aeruginosa], encoded by phnB (PA1002) + phnA (PA1001), trpG (PA0649) + trpE (PA0609)
   enzyme: anthranilate synthase [Sulfolobus solfataricus], encoded by trpE (SSO0893) + trpG (SSO0894); inhibited by L-tryptophan (competitive)
   enzyme: anthranilate synthase [Thermotoga maritima], encoded by trpE (TM_0142) + trpGD (TM_0141)
9. anthranilate + 5-phospho-α-D-ribose 1-diphosphate <=> N-(5-phosphoribosyl)-anthranilate + diphosphate (EC 2.4.2.18; PRTRANS-RXN)
   enzyme: anthranilate phosphoribosyl transferase [Escherichia coli], encoded by trpD (b1263)
   enzyme: anthranilate phosphoribosyltransferase [Thermotoga maritima], encoded by trpGD (TM_0141)
10. N-(5-phosphoribosyl)-anthranilate => 1-(2-carboxyphenylamino)-1-deoxy-D-ribulose 5-phosphate (EC 5.3.1.24; PRAISOM-RXN)
   enzyme: phosphoribosylanthranilate isomerase [Thermotoga maritima], encoded by trpF (TM_0139)
   enzyme: phosphoribosylanthranilate isomerase [Chlamydia trachomatis], encoded by trpF (CTL0581)
   enzyme: phosphoribosylanthranilate isomerase [Escherichia coli], encoded by trpC (b1262); located in cytosol
11. H+ + 1-(2-carboxyphenylamino)-1-deoxy-D-ribulose 5-phosphate => (1S,2R)-1-C-(indol-3-yl)glycerol 3-phosphate + CO2 + H2O (EC 4.1.1.48; IGPSYN-RXN)
   enzyme: indole-3-glycerol phosphate synthase [Thermotoga maritima], encoded by trpC (TM_0140); inhibited by phosphate (competitive)
   enzyme: indole-3-glycerol phosphate synthase [Escherichia coli], encoded by trpC (b1262); inhibited by 5-fluoroanthranilate, 4-methylanthranilate, 5-methylanthranilate, 3-methylanthranilate, anthranilate, rCdRP; located in cytosol
   enzyme: indole-3-glycerol phosphate synthase [Thermococcus kodakarensis], encoded by trpC (TK0252)
   enzyme: indole-3-glycerol phosphate synthase [Sulfolobus solfataricus], encoded by trpC (SSO0895)
12. (1S,2R)-1-C-(indol-3-yl)glycerol 3-phosphate <=> indole + D-glyceraldehyde 3-phosphate (EC 4.1.2.8; RXN0-2381)
   enzyme: tryptophan synthase subunit α [Thermococcus kodakarensis], encoded by trpA (TK0258)
   enzyme: indole-3-glycerol phosphate lyase [Zea mays], encoded by Bx1 (P42390)
   enzyme: Indole-3-glycerol phosphate lyase [Zea mays], encoded by Igl (Q9FQ77)
   enzyme: indoleglycerol phosphate aldolase [Thermotoga maritima], encoded by trpA (TM_0137); located in cytosol
   enzyme: indoleglycerol phosphate aldolase [Escherichia coli], encoded by trpA (b1260); inhibited by indolepropanol phosphate (competitive); located in cytosol
13. L-serine + indole => L-tryptophan + H2O (EC 4.2.1.122; RXN0-2382)
   enzyme: tryptophan synthase [Thermotoga maritima], encoded by trpB2 (TM_0539), trpB1 (TM_0138)
   enzyme: tryptophan synthase [Arabidopsis thaliana], encoded by TSB1 (At5g54810); located in plastid
   enzyme: tryptophan synthase [Escherichia coli], encoded by trpB (b1261); cofactors: pyridoxal 5'-phosphate; located in cytosol
   enzyme: tryptophan synthase β subunit dimer [Thermococcus kodakarensis], encoded by trpB (TK0257)
   enzyme: tryptophan synthase [Arabidopsis thaliana], encoded by TSBType2 (Q9FFW8)

Genes (36): aroG, aroH, aroF, aroA, aroB, ARO1, GOX0437, aroD, quiB, AT3G06350, aroQ, qsuC, aroC, aroE, SK2, aroK, aroL, SK1, aroI, trpE, trpD, AANTSYNB, phnB, phnA, trpG, trpGD, trpF, trpC, trpA, Bx1, Igl, trpB2, TSB1, trpB1, trpB, TSBType2

Identifier: PWY-6629
Pathway class: L-tryptophan Biosynthesis
Part of: superpathway of aromatic amino acid biosynthesis
Sub-pathways: L-tryptophan biosynthesis; chorismate biosynthesis I
Linked pathways: D-erythrose 4-phosphate -> pentose phosphate pathway (non-oxidative branch) I; L-serine -> L-serine biosynthesis; phosphoenolpyruvate -> glycolysis I (from glucose 6-phosphate); L-glutamine -> L-glutamine biosynthesis I
Expected taxonomic range: Bacteria
